Organism: Shewanella violacea (strain JCM 10179 / CIP 106290 / LMG 19151 / DSS12)

Sub-pathway: pyridoxine 5'-phosphate from D-erythrose 4-phosphate
Step 2 of 5: Erythronate-4-phosphate dehydrogenase, gene pdxB (SVI_2880), UniProt Q56733, EC 1.1.1.290
  4-phospho-D-erythronate + NAD(+) = (R)-3-hydroxy-2-oxo-4-phosphooxybutanoate + NADH + H(+) [RHEA:18829]
  Location: Cytoplasm
  Function: Catalyzes the oxidation of erythronate-4-phosphate to 3-hydroxy-2-oxo-4-phosphonooxybutanoate.
  Evidence for the pathway: by sequence model

Pathway: pyridoxine 5'-phosphate biosynthesis (cofactor biosynthesis) in Shewanella violacea (strain JCM 10179 / CIP 106290 / LMG 19151 / DSS12).
